# Neoplasms, Glandular and Epithelial
Organism: Homo sapiens
Source: DisGeNet, disease

Members (2):
AS3MT, LATS1